Organism: Escherichia coli K-12 MG1655
Location: Cell inner membrane; Multi-pass membrane protein
General function: Involved in transporter activity
Specific function: Part of the binding-protein-dependent transport system for aspartate/glutamate; probably responsible for the translocation of the substrate across the membrane

## Reactions
L-Glutamic acid + Adenosine triphosphate + Water + L-Glutamate => Adenosine diphosphate + Phosphate + Hydrogen ion + L-Glutamic acid + ADP
L-Aspartic acid + Adenosine triphosphate + Water => Adenosine diphosphate + Phosphate + Hydrogen ion + L-Aspartic acid + ADP

## Metabolites
Adenosine triphosphate; ADP; D-Glutamic acid; Hydrogen ion; L-Aspartic acid; L-Glutamate; Phosphate; Water

## Gene Ontology
Component: cell part; integral to membrane; intrinsic to membrane; membrane; membrane part
Function: transporter activity
Process: establishment of localization; transport

## References
PMID 9278503, PMID 15919996, PMID 16738553, PMID 8905232

Protein: Glutamate/aspartate transport system permease protein gltK (gltK, b0653, UniProt P0AER5)